Delta-aminolevulinic acid dehydratase (hemB, b0369, UniProt P0ACB2); also called ALAD, ALADH, Porphobilinogen synthase

Organism: Escherichia coli K-12 MG1655
EC: 4.2.1.24
General function: Involved in catalytic activity
Specific function: Catalyzes an early step in the biosynthesis of tetrapyrroles. Binds two molecules of 5-aminolevulinate per subunit, each at a distinct site, and catalyzes their condensation to form porphobilinogen

Metabolites
5-Aminolevulinic acid; Hydrogen ion; Porphobilinogen; Water

Gene Ontology
Function: binding; carbon-oxygen lyase activity; catalytic activity; cation binding; hydro-lyase activity; ion binding; lyase activity; metal ion binding; porphobilinogen synthase activity
Process: biosynthetic process; cellular biosynthetic process; heterocycle biosynthetic process; metabolic process; tetrapyrrole biosynthetic process

References
PMID 9278503, PMID 2464127, PMID 10194344, PMID 16738553, PMID 11909869, PMID 11444968, PMID 2656410, PMID 7592604, PMID 8439296